Pathway figure: Model pathway for acyl-CoA conversion in Arabidopsis stem cuticle wax metabolism
Paper: Mutation of the RESURRECTION1 Locus of Arabidopsis Reveals an Association of Cuticular Wax with Embryo Development. Xinbo Chen, et al. Plant Physiol. 2005 Oct;139(2):909-919. PMC1256005, Figure 8

Caption: Model pathway for acyl-CoA conversion in Arabidopsis stem cuticle wax metabolism. Long chain acyl-CoAs serve as substrates in the synthesis of cuticle lipids (). The rst1 mutation primarily blocks synthesis of free aldehydes and its metabolites (represented by a gray bar), suggesting that the RST1 protein may function in acyl-CoA reduction. The secondary alcohols and ketones are metabolites of alkanes (not shown).
